Temanogrel (USAN/INN)
KEGG drug D09976
Also called: APD791

Properties:
  Formula: C24H28N4O4
  Exact mass: 436.2111
  Mol weight: 436.5035

Efficacy:
  Anticoagulant, Platelet aggregation inhibitor, Serotonin 5-HT2 receptor antagonist

Targets:
  HTR2A

Pathways of the targets:
  Calcium signaling pathway (hsa04020)
  Neuroactive ligand-receptor interaction (hsa04080)

Classification:
  Target-based classification of drugs > G Protein-coupled receptors > Rhodopsin family > Serotonin > HTR2A

Comment:
  Chemical structure group: DG01334

Cross-references:
  CAS: 887936-68-7
  PubChem: 135626697
  ChEMBL: CHEMBL1084617
  LigandBox: D09976
